Pyridoxal 5'-phosphate salvage in Dictyostelium discoideum (Social amoeba)

Class: Cofactor metabolism

Sub-pathway: pyridoxal 5'-phosphate from pyridoxal
Step 1 of 1: Pyridoxal kinase, gene pykA, UniProt Q55EK9, EC 2.7.1.35
  pyridoxal + ATP => pyridoxal 5'-phosphate + ADP + H(+) [RHEA:10224] PMID:10930737
  Cofactors: a divalent metal cation
  Location: Cytoplasm

Sub-pathway: pyridoxal 5'-phosphate from pyridoxamine 5'-phosphate
Step 1 of 1: Pyridoxine-5'-phosphate oxidase, gene pnpo, UniProt Q54YS6, EC 1.4.3.5
  pyridoxamine 5'-phosphate + O2 + H2O => pyridoxal 5'-phosphate + H2O2 + NH4(+) [RHEA:15817]
  pyridoxine 5'-phosphate + O2 => pyridoxal 5'-phosphate + H2O2 [RHEA:15149]
  Cofactors: FMN
  Function: Catalyzes the oxidation of either pyridoxine 5'-phosphate (PNP) or pyridoxamine 5'-phosphate (PMP) into pyridoxal 5'-phosphate (PLP).
  Evidence for the pathway: by similarity

Sub-pathway: pyridoxal 5'-phosphate from pyridoxine 5'-phosphate
Step 1 of 1: Pyridoxine-5'-phosphate oxidase, gene pnpo, UniProt Q54YS6, EC 1.4.3.5
  pyridoxamine 5'-phosphate + O2 + H2O => pyridoxal 5'-phosphate + H2O2 + NH4(+) [RHEA:15817]
  pyridoxine 5'-phosphate + O2 => pyridoxal 5'-phosphate + H2O2 [RHEA:15149]
  Cofactors: FMN
  Evidence for the pathway: by similarity
